Pyridine nucleotide biosynthesis
Organism: Homo sapiens
Source: UniProt keyword, keyword

Members (11):
1. HAAO, KMO, KYNU, NAMPT, NAPRT, NMNAT1, NMNAT2, NMNAT3, NMRK1, NMRK2, QPRT